Organism: Christiangramia forsetii (strain DSM 17595 / CGMCC 1.15422 / KT0803) (Gramella forsetii)

Sub-pathway: deamido-NAD(+) from nicotinate D-ribonucleotide
Step 1 of 1: Probable nicotinate-nucleotide adenylyltransferase, gene nadD (GFO_3431), UniProt A0M6X6, EC 2.7.7.18
  nicotinate beta-D-ribonucleotide + ATP + H(+) = deamido-NAD(+) + diphosphate [RHEA:22860]
  Evidence for the pathway: by sequence model

Sub-pathway: quinolinate from L-kynurenine
Step 1 of 3: Kynurenine 3-monooxygenase, gene kmo (GFO_2711), UniProt A0M4X2, EC 1.14.13.9
  L-kynurenine + NADPH + O2 + H(+) = 3-hydroxy-L-kynurenine + NADP(+) + H2O [RHEA:20545]
  Cofactors: FAD
  Function: Catalyzes the hydroxylation of L-kynurenine (L-Kyn) to form 3-hydroxy-L-kynurenine (L-3OHKyn). Required for synthesis of quinolinic acid.
  Evidence for the pathway: by sequence model
Step 2 of 3: Kynureninase, gene kynU (GFO_2720), UniProt A0M4Y1, EC 3.7.1.3
  L-kynurenine + H2O = anthranilate + L-alanine + H(+) [RHEA:16813]
  3-hydroxy-L-kynurenine + H2O = 3-hydroxyanthranilate + L-alanine + H(+) [RHEA:25143]
  Cofactors: pyridoxal 5'-phosphate
  Function: Catalyzes the cleavage of L-kynurenine (L-Kyn) and L-3-hydroxykynurenine (L-3OHKyn) into anthranilic acid (AA) and 3-hydroxyanthranilic acid (3-OHAA), respectively.
  Evidence for the pathway: by sequence model

Pathway: NAD(+) biosynthesis (cofactor biosynthesis) in Christiangramia forsetii (strain DSM 17595 / CGMCC 1.15422 / KT0803) (Gramella forsetii).
